RHEA:12985: glycoprotein 6-alpha-L-fucosyltransferase

Enzyme classification: EC 2.4.1.68, glycoprotein 6-alpha-L-fucosyltransferase
Equation: N(4)-{beta-D-GlcNAc-(1->2)-alpha-D-Man-(1->3)-[beta-D-GlcNAc-(1->2)-alpha-D-Man-(1->6)]-beta-D-Man-(1->4)-beta-D-GlcNAc-(1->4)-beta-D-GlcNAc}-L-asparaginyl-[protein] + GDP-beta-L-fucose = an N(4)-{beta-D-GlcNAc-(1->2)-alpha-D-Man-(1->3)-[beta-D-GlcNAc-(1->2)-alpha-D-Man-(1->6)]-beta-D-Man-(1->4)-beta-D-GlcNAc-(1->4)-[alpha-L-Fuc-(1->6)]-beta-D-GlcNAc}-L-asparaginyl-[protein] + GDP + H(+)
Participants:
- N(4)-{beta-D-GlcNAc-(1->2)-alpha-D-Man-(1->3)-[beta-D-GlcNAc-(1->2)-alpha-D-Man-(1->6)]-beta-D-Man-(1->4)-beta-D-GlcNAc-(1->4)-beta-D-GlcNAc}-L-asparaginyl-[protein]: GENERIC:13526; reactive part N(4)-{beta-D-GlcNAc-(1->2)-alpha-D-Man-(1->3)-[beta-D-GlcNAc-(1->2)-alpha-D-Man-(1->6)]-beta-D-Man-(1->4)-beta-D-GlcNAc-(1->4)-beta-D-GlcNAc}-L-Asn residue (CHEBI:60651)
- GDP-beta-L-fucose [GDP-β-L-fucose(2−)]: CHEBI:57273; formula C16H23N5O15P2, charge -2; SMILES C[C@@H]1O[C@H](OP(=O)([O-])OP(=O)([O-])OC[C@H]2O[C@@H](n3cnc4c(=O)[nH]c(N)nc43)[C@H](O)[C@@H]2O)[C@@H](O)[C@H](O)[C@@H]1O
- an N(4)-{beta-D-GlcNAc-(1->2)-alpha-D-Man-(1->3)-[beta-D-GlcNAc-(1->2)-alpha-D-Man-(1->6)]-beta-D-Man-(1->4)-beta-D-GlcNAc-(1->4)-[alpha-L-Fuc-(1->6)]-beta-D-GlcNAc}-L-asparaginyl-[protein]: GENERIC:13532; reactive part an N(4)-{beta-D-GlcNAc-(1->2)-alpha-D-Man-(1->3)-[beta-D-GlcNAc-(1->2)-alpha-D-Man-(1->6)]-beta-D-Man-(1->4)-beta-D-GlcNAc-(1->4)-[alpha-L-Fuc-(1->6)]-beta-D-GlcNAc}-L-Asn residue (CHEBI:137207)
- GDP [GDP(3−)]: CHEBI:58189; formula C10H12N5O11P2, charge -3; SMILES Nc1nc2c(ncn2[C@@H]2O[C@H](COP(=O)([O-])OP(=O)([O-])[O-])[C@@H](O)[C@H]2O)c(=O)[nH]1
- H(+) [hydron]: CHEBI:15378; formula H, charge 1; SMILES [H+]
Reaction SMILES (left to right): *N[C@@H](CC(=O)N[C@@H]1O[C@H](CO)[C@@H](O[C@@H]2O[C@H](CO)[C@@H](O[C@@H]3O[C@H](CO[C@H]4O[C@H](CO)[C@@H](O)[C@H](O)[C@@H]4O[C@@H]4O[C@H](CO)[C@@H](O)[C@H](O)[C@H]4NC(C)=O)[C@@H](O)[C@H](O[C@H]4O[C@H](CO)[C@@H](O)[C@H](O)[C@@H]4O[C@@H]4O[C@H](CO)[C@@H](O)[C@H](O)[C@H]4NC(C)=O)[C@@H]3O)[C@H](O)[C@H]2NC(C)=O)[C@H](O)[C@H]1NC(C)=O)C(*)=O.C[C@@H]1O[C@H](OP(=O)([O-])OP(=O)([O-])OC[C@H]2O[C@@H](N3/C=N\C4=C3N=C(N)NC4=O)[C@H](O)[C@@H]2O)[C@@H](O)[C@H](O)[C@@H]1O>>*N[C@@H](CC(=O)N[C@@H]1O[C@H](CO[C@]2([H])O[C@@H](C)[C@@H](O)[C@@H](O)[C@@H]2O)[C@@H](O[C@@H]2O[C@H](CO)[C@@H](O[C@@H]3O[C@H](CO[C@H]4O[C@H](CO)[C@@H](O)[C@H](O)[C@@H]4O[C@@H]4O[C@H](CO)[C@@H](O)[C@H](O)[C@H]4NC(C)=O)[C@@H](O)[C@H](O[C@H]4O[C@H](CO)[C@@H](O)[C@H](O)[C@@H]4O[C@@H]4O[C@H](CO)[C@@H](O)[C@H](O)[C@H]4NC(C)=O)[C@@H]3O)[C@H](O)[C@H]2NC(C)=O)[C@H](O)[C@H]1NC(C)=O)C(*)=O.NC1=NC2=C(N=CN2[C@@H]2O[C@H](COP(=O)([O-])OP(=O)([O-])[O-])[C@@H](O)[C@H]2O)C(=O)N1.[H+]
Status: approved, chemically balanced.
Gene Ontology function: GO:0008424 glycoprotein 6-alpha-L-fucosyltransferase activity
Cross-references: MetaCyc 2.4.1.68-RXN; KEGG R05988

Enzymes curated in Swiss-Prot (12 proteins, 12 organisms):
- Anopheles gambiae (African malaria mosquito): FucT6, Alpha-(1,6)-fucosyltransferase (Q7PYD8; experimental; PMID:26617287)
- Caenorhabditis elegans: fut-8, Alpha-(1,6)-fucosyltransferase (G5EFE7; experimental; PMID:15604090)
- Drosophila melanogaster (Fruit fly): FucT6, Alpha-(1,6)-fucosyltransferase (Q9VYV5; experimental; PMID:15604090)
- Homo sapiens (Human): FUT8, Alpha-(1,6)-fucosyltransferase (Q9BYC5; physiological direction left-to-right; experimental; PMID:17172260, PMID:36280670)
- Bos taurus (Bovine): FUT8, Alpha-(1,6)-fucosyltransferase (Q9N0W2; physiological direction left-to-right; by similarity)
- Canis lupus familiaris (Dog) (Canis familiaris): FUT8, Alpha-(1,6)-fucosyltransferase (Q659X0; physiological direction left-to-right; by similarity)
- Mus musculus (Mouse): Fut8, Alpha-(1,6)-fucosyltransferase (Q9WTS2; physiological direction left-to-right; by similarity)
- Pan troglodytes (Chimpanzee): FUT8, Alpha-(1,6)-fucosyltransferase (Q6EV77; physiological direction left-to-right; by similarity)
- Pongo abelii (Sumatran orangutan) (Pongo pygmaeus abelii): FUT8, Alpha-(1,6)-fucosyltransferase (Q5NVB3; physiological direction left-to-right; by similarity)
- Rattus norvegicus (Rat): Fut8, Alpha-(1,6)-fucosyltransferase (Q6EV76; physiological direction left-to-right; by similarity)
- Sus scrofa (Pig): FUT8, Alpha-(1,6)-fucosyltransferase (P79282; physiological direction left-to-right; by similarity)
- Xenopus tropicalis (Western clawed frog) (Silurana tropicalis): fut8, Alpha-(1,6)-fucosyltransferase (Q6NVP8)

Literature: PMID:36280670, PMID:7083256, PMID:15604090, PMID:17172260, PMID:8910378, PMID:3364733
